2-Aminoadipic Acid
Sus scrofa, Comparative Toxicogenomics Database, MeSH D015074

Effects on cell and tissue processes:
- [deoxynivalenol affects regulation of cellular metabolic process] which results in increased abundance of 2-Aminoadipic Acid, in Intestinal Mucosa, Cell Line (PMID 35307453)
